ZNF77: pathway-derived functional interactions
Reactome functional interaction network. Organism: Homo sapiens.

ZNF77 is acted on by [expression control] FOS, GATA2, IRF3, NFYA, NFYB, SP1.